Reaction: 3-D-glucosyl-1,2-Diacylglycerol (n-C16) (MNXM1091596) + UDP (MNXM1102128) = UDP-alpha-D-glucose (MNXM1364019) + 1,2-dihexadecanoyl-sn-glycerol (MNXM3132)
Not balanced or not checked.

The same reaction in each source database:
- BiGG: H+ + UDP C9H11N2O12P2 + 3-D-glucosyl-1,2-Diacylglycerol (n-C16) = 1,2-Diacyl-sn-glycerol (dihexadecanoyl, n-C16:0) + UDPglucose

Names: UDPglucose:1,2-diacylglycerol 3-beta-D-glucosyltransferase (n-C16 0)

Source identifiers: BiGG 12MGDG160
MetaNetX MNXR153772
